The flavonoid pathway leading to the synthesis of anthocyanins and flavonols
Characteristics of dihydroflavonol 4-reductase gene promoters from different leaf colored Malus crabapple cultivars. Ji Tian, et al. Hortic Res. 2017;4:17070. PMC5727492, F1

The flavonoid pathway leading to the synthesis of anthocyanins and flavonols. ANS, anthocyanidin synthase; CHI, chalcone isomerase; C4H, cinnamate 4-hydroxylase; CHS, chalcone synthase; DFR, dihydroflavonol reductase; F3H, flavonoid 3-hydroxylase; PAL, phenylalanine ammonia lyase; 4CL, 4-coumarate CoA ligase.

Possible Homo sapiens genes, matched automatically to the figure's text: LYST
